si:ch73-242m19.1 (ZFIN:ZDB-GENE-131121-474)
Organism: Danio rerio
Type: Gene Ontology causal activity model

Other statements:
- ccdc162 (located in ciliary base) [direct assay: PMID 25139857]